13-O-beta-sophorosyl-steviol (cpd31782) in ModelSEED biochemistry

formula C32H49O13, charge -1, mass 642.739; SMILES C=C1C[C@@]23CC[C@H]4[C@@](C)(CCC[C@@]4(C)C(=O)[O-])[C@@H]2CC[C@]1(O[C@@H]1O[C@H](CO)[C@@H](O)[C@H](O)[C@H]1O[C@@H]1O[C@H](CO)[C@@H](O)[C@H](O)[C@H]1O)C3; InChIKey OMHUCGDTACNQEX-OSHKXICASA-M

Synonyms: steviolbioside; steviolbioside anion

MetaCyc CPD-14503; ChEBI 145009

Formed in:
- UDP-glucose + 19-O-beta-D-glucopyranosyl steviol <=> UDP + H+ + 13-O-beta-sophorosyl-steviol (rxn41229)
Consumed in:
- UDP-glucose + 13-O-beta-sophorosyl-steviol <=> UDP + H+ + rebaudioside B (rxn42126)
- UDP-glucose + 13-O-beta-sophorosyl-steviol <=> UDP + 13-[(2-O-.beta.-D-Glucopyranosyl-.alpha.-D-glucopyranosyl)oxy]kaur-16-en-18-oic acid .beta.-D-glucopyranosyl ester (rxn45624)
- UDP-glucose + 13-O-beta-sophorosyl-steviol <=> UDP + Stevioside (rxn55118)